Reaction: 4-Coumaroyl-CoA + Tryptamine <-> Coenzyme A + N-(p-Coumaryol)tryptamine (SABIO-RK)

Oryza sativa: Acyltransferases (EC 2.3.1), TBT1 (Q2R0K3). Source: Evolutionarily Distinct BAHD N-Acyltransferases Are Responsible for Natural Variation of Aromatic Amine Conjugates in Rice (PMID 27354554).
  4-Coumaroyl-CoA + Tryptamine => Coenzyme A + N-(p-Coumaryol)tryptamine; tissue seed; rate law Michaelis-Menten; recombinant; pH 7.4, 37 °C; Km(Tryptamine) 1.05e-05 ± 4.7e-06 M, concentration(4-Coumaroyl-CoA) 0.0005 M, concentration(Tryptamine) 0 to 0.0008 M, kcat/Km(Tryptamine) 2.1e+05 M^-1 s^-1, kcat 2.21 ± 0.17 s^-1
  4-Coumaroyl-CoA + Tryptamine => Coenzyme A + N-(p-Coumaryol)tryptamine; tissue seed; rate law Michaelis-Menten; recombinant; pH 7.4, 37 °C; Km(4-Coumaroyl-CoA) 0.0001019 ± 2.91e-05 M, kcat/Km(4-Coumaroyl-CoA) 4.7e+04 M^-1 s^-1, concentration(4-Coumaroyl-CoA) 0 to 0.0005 M, kcat 4.74 ± 0.48 s^-1, concentration(Tryptamine) 0.0002 M
Oryza sativa: Acyltransferases (EC 2.3.1), THT1 (Q338X7). Source: Evolutionarily Distinct BAHD N-Acyltransferases Are Responsible for Natural Variation of Aromatic Amine Conjugates in Rice (PMID 27354554).
  4-Coumaroyl-CoA + Tryptamine => N-(p-Coumaryol)tryptamine + Coenzyme A; tissue seed; rate law Michaelis-Menten; recombinant; pH 7.4, 37 °C; concentration(Tryptamine) 0 to 0.0008 M, Km(Tryptamine) 8.2e-05 ± 2.57e-05 M, concentration(4-Coumaroyl-CoA) 0.0005 M, kcat 6.15 ± 0.57 s^-1, kcat/Km(Tryptamine) 7.5e+04 M^-1 s^-1
  Tryptamine + 4-Coumaroyl-CoA => N-(p-Coumaryol)tryptamine + Coenzyme A; tissue seed; rate law Michaelis-Menten; recombinant; pH 7.4, 37 °C; concentration(Tryptamine) 0.0004 M, concentration(4-Coumaroyl-CoA) 0 to 0.0005 M, kcat/Km(4-Coumaroyl-CoA) 4.4e+04 M^-1 s^-1, kcat 4.09 ± 0.44 s^-1, Km(4-Coumaroyl-CoA) 9.14e-05 ± 3.09e-05 M
Oryza sativa: Acyltransferases (EC 2.3.1), THT2 (Q8LMI4). Source: Evolutionarily Distinct BAHD N-Acyltransferases Are Responsible for Natural Variation of Aromatic Amine Conjugates in Rice (PMID 27354554).
  Tryptamine + 4-Coumaroyl-CoA => Coenzyme A + N-(p-Coumaryol)tryptamine; tissue seed; rate law Michaelis-Menten; recombinant; pH 7.4, 37 °C; kcat/Km(Tryptamine) 5000 M^-1 s^-1, kcat 1.06 ± 0.29 s^-1, concentration(4-Coumaroyl-CoA) 0.0005 M, Km(Tryptamine) 0.0002009 ± 3.68e-05 M, concentration(Tryptamine) 0 to 0.0008 M
  Tryptamine + 4-Coumaroyl-CoA => Coenzyme A + N-(p-Coumaryol)tryptamine; tissue seed; rate law Michaelis-Menten; recombinant; pH 7.4, 37 °C; kcat/Km(4-Coumaroyl-CoA) 1e+04 M^-1 s^-1, concentration(4-Coumaroyl-CoA) 0 to 0.0005 M, concentration(Tryptamine) 0.0004 M, kcat 1.18 ± 0.35 s^-1, Km(4-Coumaroyl-CoA) 0.0001131 ± 1.82e-05 M